Organism: Hordeum vulgare (Barley)

Member: Magnesium-protoporphyrin IX monomethyl ester [oxidative] cyclase, chloroplastic, gene CRD1, UniProt Q5EFU4, EC 1.14.13.81
  Mg-protoporphyrin IX 13-monomethyl ester + 3 NADPH + 3 O2 + 2 H(+) = 3,8-divinyl protochlorophyllide a + 3 NADP(+) + 5 H2O [RHEA:33235] PMID:15824317
  Cofactors: Fe cation
  Location: Plastid, chloroplast membrane; Peripheral membrane protein
  Evidence for the pathway: experimental (PMID:15824317)
Member: Glutamate-1-semialdehyde 2,1-aminomutase, chloroplastic, gene GSA, UniProt P18492, EC 5.4.3.8
  (S)-4-amino-5-oxopentanoate = 5-aminolevulinate [RHEA:14265]
  Cofactors: pyridoxal 5'-phosphate
  Location: Plastid, chloroplast
Member: Protochlorophyllide reductase A, chloroplastic, gene PORA, UniProt P13653, EC 1.3.1.33
  chlorophyllide a + NADP(+) = protochlorophyllide a + NADPH + H(+) [RHEA:11132]
  Location: Plastid, chloroplast
Member: Protochlorophyllide reductase B, chloroplastic, gene PORB, UniProt Q42850, EC 1.3.1.33
  chlorophyllide a + NADP(+) = protochlorophyllide a + NADPH + H(+) [RHEA:11132]
  Location: Plastid, chloroplast

Pathway: chlorophyll biosynthesis (porphyrin-containing compound metabolism) in Hordeum vulgare (Barley).
